Regulated entity: PDGFRA
Type: protein
Organism: Homo sapiens
Identifier: P16234
Protein name: Platelet-derived growth factor receptor alpha

Curated causal relations that act on it:
- PDGFA (Platelet-derived growth factor subunit A) up-regulates PDGFRA by binding.
  Evidence (PMID 11803579; Homo sapiens, muscle, lung): Platelet-derived growth factors (pdgf) constitute a family of four gene products (pdgf-a-d) acting by means of two receptor tyrosine kinases, pdgfr alpha and beta. Three of the ligands (pdgf-a, -b, and -c) bind to pdgfr alpha with high affinity.
- PDGFB (Platelet-derived growth factor subunit B) up-regulates the activity of PDGFRA by binding.
  Evidence (PMID 11331882; Homo sapiens): Pdgf-b activates both pdgfr-alpha and pdgfr-beta
- PTPRG (Receptor-type tyrosine-protein phosphatase gamma) up-regulates the activity of PDGFRA by dephosphorylation at Tyr754 (ERKEVSKySDIQRSL), Tyr742 (KQADTTQyVPMLERK).
  Evidence (PMID 25624455; in vitro): PTPRG activation by the P1-WD peptide affected the tyrosine phosphorylation of several signaling molecules. Data analysis identified 31 molecules whose phosphorylation was modified in a statistically significant manner (Table I). inhibition of ABL1, BMX, BTK, DAB1, ITGB1, JAK2, KDR, KIT, LIMK1, MET, PDGFRB, SHC1, and VCL correlates with tyrosine dephosphorylation. In contrast, SRC inhibition correlates with hyperphosphorylation of the inhibitory Tyr530 residue and with dephosphorylation of the activatory Tyr419. Moreover, CDK2 and CTTN inhibition correlates with a hyperphosphorylation of the inhibitory Tyr15 and Tyr470, respectively. In contrast, a subgroup of 13 proteins, including BLNK, DOK2, ERBB2, GRIN2B, INSR, PDGFRA, PRKCD, PXN, STAT1, STAT2, STAT3, STAT5A, and ZAP70, appears to be activated by PTPRG activity.
- PDGFRA (Platelet-derived growth factor receptor alpha) up-regulates the activity of PDGFRA by phosphorylation at Tyr988 (RVDSDNAyIGVTYKN), Tyr762 (SDIQRSLyDRPASYK), Tyr1018 (RLSADSGyIIPLPDI).
  Evidence (PMID 7535778; Sus scrofa, porcine aortic endothelial cell): We have identified two autophosphorylation sites, Tyr-988 and Tyr-1018, in the platelet-derived growth factor (PDGF) alpha-receptor carboxyl-terminal tail, which are involved in binding of phospholipase C-gamma (PLC-gamma). We conclude that phosphorylated Tyr-988 and Tyr-1018 in the PDGF α-receptor carboxyl-terminal tail bind PLC-γ, but this association leads to only a relatively low level of tyrosine phosphorylation and activation of PLC-γ.
  Evidence (PMID 9546424; Sus scrofa): Tyr-762 is an autophosphorylation site in the human platelet-derived growth factor (PDGF) alpha-receptor. Crk proteins associate with phosphorylated Tyr-762 in the PDGF a-receptor in vivo
- 2-Hydroxy-3-[N-[4-[methyl-[2-(4-methylpiperazin-1-yl)acetyl]amino]phenyl]-C-phenylcarbonimidoyl]-1H-indole-6-carboxylic acid (chemical) down-regulates the activity of PDGFRA by chemical inhibition.
  Evidence (PMID 22037378; in vitro): Our data set represents the most detailed comprehensive assessment of the reactivity of known and clinical kinase inhibitors across the kinome published to date.   The data also show that for at least 15 of the 27 kinases that are the primary, intended targets for the compounds tested and that are represented in the assay panel, selective inhibitors, as assessed by both absolute selectivity across the kinome and selectivity relative to the primary target, are among the 72 tested here.
- Crenolanib (chemical) down-regulates PDGFRA by chemical inhibition.
  Evidence (Other; Homo sapiens; Selleck)
- N-(1,3-benzodioxol-5-ylmethyl)-4-(4-benzofuro[3,2-d]pyrimidinyl)-1-piperazinecarbothioamide (chemical) down-regulates PDGFRA by chemical inhibition.
  Evidence (Other; Homo sapiens; Selleck)
- axitinib (chemical) down-regulates the activity of PDGFRA by chemical inhibition.
  Evidence (PMID 22037378; in vitro): Our data set represents the most detailed comprehensive assessment of the reactivity of known and clinical kinase inhibitors across the kinome published to date.   The data also show that for at least 15 of the 27 kinases that are the primary, intended targets for the compounds tested and that are represented in the assay panel, selective inhibitors, as assessed by both absolute selectivity across the kinome and selectivity relative to the primary target, are among the 72 tested here.
- canertinib (chemical) down-regulates the activity of PDGFRA by chemical inhibition.
  Evidence (PMID 22037378; in vitro): Our data set represents the most detailed comprehensive assessment of the reactivity of known and clinical kinase inhibitors across the kinome published to date.   The data also show that for at least 15 of the 27 kinases that are the primary, intended targets for the compounds tested and that are represented in the assay panel, selective inhibitors, as assessed by both absolute selectivity across the kinome and selectivity relative to the primary target, are among the 72 tested here.
- imatinib (chemical) down-regulates the activity of PDGFRA by chemical inhibition.
  Evidence (PMID 22037378; in vitro): Our data set represents the most detailed comprehensive assessment of the reactivity of known and clinical kinase inhibitors across the kinome published to date.   The data also show that for at least 15 of the 27 kinases that are the primary, intended targets for the compounds tested and that are represented in the assay panel, selective inhibitors, as assessed by both absolute selectivity across the kinome and selectivity relative to the primary target, are among the 72 tested here.
  Evidence (PMID 22045730; Homo sapiens): Recently, imatinib, an inhibitor of several tyrosine kinases, including c-abl, c-kit and PDGFRs, was demonstrated to ameliorate dystrophic phenotypes in mdx mice by suppressing the phosphorylation of PDGFRa
- linifanib (chemical) down-regulates PDGFRA by chemical inhibition.
  Evidence (Other; Homo sapiens; Selleck)
- masitinib (chemical) down-regulates the activity of PDGFRA by chemical inhibition.
  Evidence (PMID 22037378; in vitro): Our data set represents the most detailed comprehensive assessment of the reactivity of known and clinical kinase inhibitors across the kinome published to date.   The data also show that for at least 15 of the 27 kinases that are the primary, intended targets for the compounds tested and that are represented in the assay panel, selective inhibitors, as assessed by both absolute selectivity across the kinome and selectivity relative to the primary target, are among the 72 tested here.
- nilotinib (chemical) down-regulates the activity of PDGFRA by chemical inhibition.
  Evidence (PMID 22037378; in vitro): Our data set represents the most detailed comprehensive assessment of the reactivity of known and clinical kinase inhibitors across the kinome published to date.   The data also show that for at least 15 of the 27 kinases that are the primary, intended targets for the compounds tested and that are represented in the assay panel, selective inhibitors, as assessed by both absolute selectivity across the kinome and selectivity relative to the primary target, are among the 72 tested here.
- nintedanib (chemical) down-regulates the activity of PDGFRA by chemical inhibition.
  Evidence (PMID 18559524; in vitro): In this report, we describe the preclinical profile of BIBF 1120, a combined VEGFR, FGFR, and PDGFR inhibitor currently entering phase III clinical studies in non–small cell lung carcinoma and other cancers.
- pazopanib hydrochloride (chemical) down-regulates the activity of PDGFRA by chemical inhibition.
  Evidence (PMID 17620431; in vitro): The present study describes an orally bioavailable, ATP-competitive, multitargeted kinase inhibitor, pazopanib (GW786034), and the drug concentration requirement for maximal in vivo activity. Pazopanib is a low nanomolar inhibitor of VEGFR, PDGFR, and c-Kit tyrosine kinases. Pazopanib inhibition of a number of kinases outside of the VEGFR family was also determined. These included Abl1; Akt3; activin-like kinase 6; cyclin-dependent kinase 1/cyclin A; cyclin-dependent kinase 2/cyclin A; c-fms; c-Kit; epidermal growth factor receptor; ErbB2; ErbB4; EphB4; focal adhesion kinase; FGF receptors (FGFR) 1, 2, and 3; Flt-3; glycogen synthase kinase 3; insulin-like growth factor type I receptor; insulin receptor; interleukin-2–inducible T-cell kinase; c-jun NH2-terminal kinases 1, 2, and 3; lymphocyte-specific protein tyrosine kinase (murine); Met; p38α; PDGFRα and PDGFRβ; protein kinase C-β1 and -β2; polo-like kinases 1 and 3; Ret; Src; Syk; Tie-2; and Wee1. All assays were conducted using purified, recombinantly expressed catalytic domains of the kinases.
- ponatinib (chemical) down-regulates the activity of PDGFRA by chemical inhibition.
  Evidence (PMID 23430109; in vitro): AP24534 also inhibited SRC (IC50: 5.4 nM) and members of the VEGFR, FGFR, and PDGFR families of receptor tyrosine kinases (Table 1 and Table S1)
- regorafenib (chemical) down-regulates the activity of PDGFRA by chemical inhibition.
  Evidence (PMID 26254357; Homo sapiens): A novel multi-kinase inhibitor, regorafenib (Figure 1), inhibits vascular endothelial growth factor receptor (VEGFR) 1, VEGFR2, and VEGFR3, that play key roles in angiogenesis, and fibroblast growth factor receptor (FGFR) 1, platelet-derived growth factor receptor-β (PDGFR-β), tyrosine kinase with immunoglobulin and epidermal growth factor homology domain 2 (TIE2) and the mutant oncogenic kinase KIT, RET, B-RAF
- sunitinib (chemical) down-regulates PDGFRA by chemical inhibition.
  Evidence (PMID 20185585; Homo sapiens, B-lymphocyte): The vegfr/pdgfr inhibitor sunitinib (selleck) was used at 35 mg/kg in citrate-buffered water and administered daily by oral gavage for 7 days.
  Evidence (PMID 21423276; Homo sapiens): The vegfr/pdgfr inhibitor sunitinib (selleck) was used at 35 mg/kg in citrate-buffered water and administered daily by oral gavage for 7 days.
- tandutinib (chemical) down-regulates the activity of PDGFRA by chemical inhibition.
  Evidence (PMID 22037378; in vitro): Our data set represents the most detailed comprehensive assessment of the reactivity of known and clinical kinase inhibitors across the kinome published to date.   The data also show that for at least 15 of the 27 kinases that are the primary, intended targets for the compounds tested and that are represented in the assay panel, selective inhibitors, as assessed by both absolute selectivity across the kinome and selectivity relative to the primary target, are among the 72 tested here.
- CBL (E3 ubiquitin-protein ligase CBL) destabilizes PDGFRA by ubiquitination.
  Evidence (PMID 10347229; Homo sapiens): Cbl overexpression in nih3t3 cells enhanced the ubiquitination and degradation of the platelet-derived growth factor receptor-alpha (pdgfralpha)